Relations of Homo sapiens RNU6ATAC in Comparative Toxicogenomics Database, through Pathway Commons

RNU6ATAC is affected by Lactic Acid [PMID 30851411]; Resveratrol [PMID 26667767]; Securinine [PMID 32662633]; benzo[a]pyrene [PMID 27901495]; bisphenol A [PMID 30903817]; cisplatin [PMID 27392435]; lipopolysaccharide [PMID 26667767]; methylisothiazolinone [PMID 31629900]; valproic acid [PMID 29154799]; versicolorin A [PMID 32106047].